Cell Cycle Arrest and Cell Death Are Controlled by p53-dependent and p53-independent Mechanisms in Tsg101-deficient Cells
Cell Cycle Arrest and Cell Death Are Controlled by p53-dependent and p53-independent Mechanisms in Tsg101-deficient Cells. Marissa J. Carstens, et al. J Biol Chem. ;279(34):35984-35994. PMC1201394, F4

A, Mdm2 is negatively regulated by p19Arf. As a ubiquitin ligase, Mdm2 regulates the ubiquitin-mediated degradation of the tumor suppressor protein p53. Therefore, p19Arf-deficient cells are immortal and lack expression of p53 and p21Cip1. In normal cells, p21Cip1 is transcriptionally regulated by p53. It has been suggested recently that Tsg101 is a positive regulator for Mdm2 protein levels and function. Therefore, the deletion of the Tsg101 gene (right panel) should destabilize Mdm2 and induce a p53/p21Cip1-mediated G1 arrest in cells lacking p19Arf. B, experimental design to study the proposed interaction of Tsg101 with Mdm2/p53 in immortalized cells lacking p19Arf. The Cre-mediated deletion of Tsg101 in Cdkn2a−/− immortalized cells should have a biologically relevant effect on Mdm2 and p53 protein levels and restore the cell cycle arrest.

Candidate Mus musculus genes, from OCR of the figure and alias matching: Cdkn2a, Mdm2, It, Tsg101, fa
